# (GalNAc)1 (GlcNAc)3 (LFuc)2 (Man)3
KEGG glycan G02842

Properties:
  Mass: 1609.5
  Composition: (GalNAc)1 (GlcNAc)3 (LFuc)2 (Man)3

Cross-references:
  CCSD
  :
  27349
  34765
  40657
  GlyTouCan:
  G79643VQ
  JCGGDB:
  JCGG-STR009781
